Organism: Escherichia coli O157:H7 (strain EC4115 / EHEC)

Member: Phospho-N-acetylmuramoyl-pentapeptide-transferase, gene mraY (ECH74115_0095), UniProt B5YZC3, EC 2.7.8.13
  UDP-N-acetyl-alpha-D-muramoyl-L-alanyl-gamma-D-glutamyl-meso-2,6-diaminopimeloyl-D-alanyl-D-alanine + di-trans,octa-cis-undecaprenyl phosphate = di-trans,octa-cis-undecaprenyl diphospho-N-acetyl-alpha-D-muramoyl-L-alanyl-D-glutamyl-meso-2,6-diaminopimeloyl-D-alanyl-D-alanine + UMP [RHEA:28386]
  Cofactors: Mg(2+)
  Location: Cell inner membrane; Multi-pass membrane protein
  Evidence for the pathway: by sequence model
Member: Biosynthetic peptidoglycan transglycosylase, gene mtgA (ECH74115_4529), UniProt B5YSU1, EC 2.4.99.28
  [GlcNAc-(1->4)-Mur2Ac(oyl-L-Ala-gamma-D-Glu-L-Lys-D-Ala-D-Ala)](n)-di-trans,octa-cis-undecaprenyl diphosphate + beta-D-GlcNAc-(1->4)-Mur2Ac(oyl-L-Ala-gamma-D-Glu-L-Lys-D-Ala-D-Ala)-di-trans,octa-cis-undecaprenyl diphosphate = [GlcNAc-(1->4)-Mur2Ac(oyl-L-Ala-gamma-D-Glu-L-Lys-D-Ala-D-Ala)](n+1)-di-trans,octa-cis-undecaprenyl diphosphate + di-trans,octa-cis-undecaprenyl diphosphate + H(+) [RHEA:23708]
  Location: Cell inner membrane; Single-pass membrane protein
  Evidence for the pathway: by sequence model
Member: UDP-N-acetylglucosamine 1-carboxyvinyltransferase, gene murA (ECH74115_4511), UniProt B5YS78, EC 2.5.1.7
  phosphoenolpyruvate + UDP-N-acetyl-alpha-D-glucosamine = UDP-N-acetyl-3-O-(1-carboxyvinyl)-alpha-D-glucosamine + phosphate [RHEA:18681]
  Location: Cytoplasm
  Evidence for the pathway: by sequence model
Member: UDP-N-acetylmuramate--L-alanine ligase, gene murC (ECH74115_0099), UniProt B5YZC7, EC 6.3.2.8
  UDP-N-acetyl-alpha-D-muramate + L-alanine + ATP = UDP-N-acetyl-alpha-D-muramoyl-L-alanine + ADP + phosphate + H(+) [RHEA:23372]
  Location: Cytoplasm
  Evidence for the pathway: by sequence model
Member: UDP-N-acetylglucosamine--N-acetylmuramyl-(pentapeptide) pyrophosphoryl-undecaprenol N-acetylglucosamine transferase, gene murG (ECH74115_0098), UniProt B5YZC6, EC 2.4.1.227
  di-trans,octa-cis-undecaprenyl diphospho-N-acetyl-alpha-D-muramoyl-L-alanyl-D-glutamyl-meso-2,6-diaminopimeloyl-D-alanyl-D-alanine + UDP-N-acetyl-alpha-D-glucosamine = di-trans,octa-cis-undecaprenyl diphospho-[N-acetyl-alpha-D-glucosaminyl-(1->4)]-N-acetyl-alpha-D-muramoyl-L-alanyl-D-glutamyl-meso-2,6-diaminopimeloyl-D-alanyl-D-alanine + UDP + H(+) [RHEA:31227]
  Location: Cell inner membrane; Peripheral membrane protein; Cytoplasmic side
  Evidence for the pathway: by sequence model

Pathway: peptidoglycan biosynthesis (cell wall biogenesis) in Escherichia coli O157:H7 (strain EC4115 / EHEC).
